Organism: Saccharomyces cerevisiae S288C
Assembly: Heterohexamer.

Components:
1. TIM9 (Mitochondrial import inner membrane translocase subunit TIM9, UniProt O74700), 3 copies
2. TIM10 (Mitochondrial import inner membrane translocase subunit TIM10, UniProt P87108), 3 copies

PDB structures: 3dxr
Evidence: physical interaction evidence used in manual assertion (ECO:0000353); intact:EBI-1200706
References: PMID 19037098

Complex: TIM9-TIM10 mitochondrial intermembrane space protein transporter complex
Complex Portal accession: CPX-2268
Also called: Tim9-Tim10 complex

Facilitates transport of hydrophobic precursors of a distinct subgroup of inner membrane proteins through the aqueous intermembrane space as they exit the TOM40 channel complex (CPX-474) in the outer membrane. Functions as a chaperone to maintain the hydrophobic membrane proteins in an import competent state and escort substrates to the TIM22 insertion complex (CPX-1629), which mediates protein insertion into the membrane.. Cross-links to the COOH-terminal domain of the essential import translocase protein TIM23 (P32897) and plays a key role in TIM23 import to the mitochondrial inner membrane.

Properties: Forms a ring-like organization in which alternating Tim9 and Tim10 subunits are arranged like the blades of a propeller. Each subunit contains a central loop flanked by disulfide bonds that separate two extended N- and C-terminal helices. Buried salt-bridges between highly conserved lysine and glutamate residues connect alternating subunits. Mol. wt. = 70kDa.

Gene Ontology: protein transporter activity (GO:0140318); mitochondrial intermembrane space (GO:0005758); Tim9-Tim10 complex (GO:7770105); mitochondrial intermembrane space protein transporter complex (GO:0042719); protein import into mitochondrial inner membrane (GO:0045039)